glycolipid desaturation

Source: MetaCyc pathway diagram

Identifier: PWY-782

Processes:
1. 2 a reduced ferredoxin [iron-sulfur] cluster + 2 H+ + 1-18:1-2-16:0-monogalactosyldiacylglycerol + O2 => 2 an oxidized ferredoxin [iron-sulfur] cluster + 1-18:2-2-16:0-monogalactosyldiacylglycerol + 2 H2O
   catalysed by: FAD6
2. 1-18:2-2-16:0-monogalactosyldiacylglycerol + 2 H+ + 2 a reduced ferredoxin [iron-sulfur] cluster + O2 => 1-18:3-2-16:0-monogalactosyldiacylglycerol + 2 an oxidized ferredoxin [iron-sulfur] cluster + 2 H2O
   catalysed by: FAD8; FAD7
3. 2 H+ + 2 a reduced ferredoxin [iron-sulfur] cluster + O2 + 1-18:3-2-16:0-monogalactosyldiacylglycerol => 2 an oxidized ferredoxin [iron-sulfur] cluster + 1-18:3-2-16:1-monogalactosyldiacylglycerol + 2 H2O
   catalysed by: ADS3
4. 1-18:2-2-16:0-monogalactosyldiacylglycerol + O2 + 2 a reduced ferredoxin [iron-sulfur] cluster + 2 H+ => 1-18:2-2-16:1-monogalactosyldiacylglycerol + 2 an oxidized ferredoxin [iron-sulfur] cluster + 2 H2O
   catalysed by: ADS3
5. 1-18:1-2-16:0-monogalactosyldiacylglycerol + 2 a reduced ferredoxin [iron-sulfur] cluster + O2 + 2 H+ => 2 an oxidized ferredoxin [iron-sulfur] cluster + 2 H2O + 1-18:1-2-16:1-monogalactosyldiacylglycerol
   catalysed by: ADS3
6. 2 H+ + 2 a reduced ferredoxin [iron-sulfur] cluster + 1-18:1-2-16:1-monogalactosyldiacylglycerol + O2 => 2 H2O + 2 an oxidized ferredoxin [iron-sulfur] cluster + 1-18:2-2-16:1-monogalactosyldiacylglycerol
   catalysed by: FAD6
7. 1-18:2-2-16:1-monogalactosyldiacylglycerol + 2 a reduced ferredoxin [iron-sulfur] cluster + 2 H+ + O2 => 1-18:3-2-16:1-monogalactosyldiacylglycerol + 2 H2O + 2 an oxidized ferredoxin [iron-sulfur] cluster
   catalysed by: FAD7; FAD8
8. 2 a reduced ferredoxin [iron-sulfur] cluster + 2 H+ + O2 + 1-18:3-2-16:1-monogalactosyldiacylglycerol => 1-18:3-2-16:2-monogalactosyldiacylglycerol + 2 an oxidized ferredoxin [iron-sulfur] cluster + 2 H2O
   catalysed by: FAD6
9. 2 a reduced ferredoxin [iron-sulfur] cluster + 1-18:2-2-16:1-monogalactosyldiacylglycerol + O2 + 2 H+ => 1-18:2-2-16:2-monogalactosyldiacylglycerol + 2 H2O + 2 an oxidized ferredoxin [iron-sulfur] cluster
   catalysed by: FAD6
10. 2 H+ + 2 a reduced ferredoxin [iron-sulfur] cluster + O2 + 1-18:1-2-16:1-monogalactosyldiacylglycerol => 2 an oxidized ferredoxin [iron-sulfur] cluster + 2 H2O + 1-18:1-2-16:2-monogalactosyldiacylglycerol
   catalysed by: FAD6
11. O2 + 2 a reduced ferredoxin [iron-sulfur] cluster + 1-18:1-2-16:2-monogalactosyldiacylglycerol + 2 H+ => 1-18:2-2-16:2-monogalactosyldiacylglycerol + 2 H2O + 2 an oxidized ferredoxin [iron-sulfur] cluster
   catalysed by: FAD6
12. 2 a reduced ferredoxin [iron-sulfur] cluster + 1-18:2-2-16:2-monogalactosyldiacylglycerol + 2 H+ + O2 => 2 H2O + 2 an oxidized ferredoxin [iron-sulfur] cluster + 1-18:3-2-16:2-monogalactosyldiacylglycerol
   catalysed by: FAD7; FAD8
13. 2 H+ + 1-18:3-2-16:2-monogalactosyldiacylglycerol + O2 + 2 a reduced ferredoxin [iron-sulfur] cluster => 1-18:3-2-16:3-monogalactosyldiacylglycerol + 2 an oxidized ferredoxin [iron-sulfur] cluster + 2 H2O
   catalysed by: FAD7; FAD8
14. 2 H+ + 1-18:2-2-16:2-monogalactosyldiacylglycerol + 2 a reduced ferredoxin [iron-sulfur] cluster + O2 => 2 an oxidized ferredoxin [iron-sulfur] cluster + 2 H2O + 1-18:2-2-16:3-monogalactosyldiacylglycerol
   catalysed by: FAD8; FAD7
15. 1-18:1-2-16:2-monogalactosyldiacylglycerol + 2 a reduced ferredoxin [iron-sulfur] cluster + 2 H+ + O2 => 2 H2O + 1-18:1-2-16:3-monogalactosyldiacylglycerol + 2 an oxidized ferredoxin [iron-sulfur] cluster
   catalysed by: FAD7; FAD8
16. 1-18:1-2-16:3-monogalactosyldiacylglycerol + 2 a reduced ferredoxin [iron-sulfur] cluster + 2 H+ + O2 => 2 an oxidized ferredoxin [iron-sulfur] cluster + 1-18:2-2-16:3-monogalactosyldiacylglycerol + 2 H2O
   catalysed by: FAD6
17. 1-18:2-2-16:3-monogalactosyldiacylglycerol + 2 H+ + 2 a reduced ferredoxin [iron-sulfur] cluster + O2 => 2 an oxidized ferredoxin [iron-sulfur] cluster + 1-18:3-2-16:3-monogalactosyldiacylglycerol + 2 H2O
   catalysed by: FAD8; FAD7
18. 2 a reduced ferredoxin [iron-sulfur] cluster + 2 H+ + 1-18:2-2-18:2-digalactosyldiacylglycerol + O2 => 2 H2O + 1-18:3-2-18:2-digalactosyldiacylglycerol + 2 an oxidized ferredoxin [iron-sulfur] cluster
   catalysed by: FAD8; FAD7
19. O2 + 1-18:3-2-18:2-digalactosyldiacylglycerol + 2 a reduced ferredoxin [iron-sulfur] cluster + 2 H+ => 2 H2O + 2 an oxidized ferredoxin [iron-sulfur] cluster + 1-18:3-2-18:3-digalactosyldiacylglycerol
   catalysed by: FAD8; FAD7
20. O2 + 2 a reduced ferredoxin [iron-sulfur] cluster + 1-18:2-2-18:2-monogalactosyldiacylglycerol + 2 H+ => 2 H2O + 1-18:3-2-18:2-monogalactosyldiacylglycerol + 2 an oxidized ferredoxin [iron-sulfur] cluster
   catalysed by: FAD8; FAD7
21. 1-18:3-2-18:2-monogalactosyldiacylglycerol + 2 H+ + 2 a reduced ferredoxin [iron-sulfur] cluster + O2 => 2 an oxidized ferredoxin [iron-sulfur] cluster + 2 H2O + 1-18:3-2-18:3-monogalactosyldiacylglycerol
   catalysed by: FAD7; FAD8
22. 2 H+ + 2 a reduced ferredoxin [iron-sulfur] cluster + 1-18:2-2-18:2-monogalactosyldiacylglycerol + O2 => 2 H2O + 2 an oxidized ferredoxin [iron-sulfur] cluster + 1-18:2-2-18:3-monogalactosyldiacylglycerol
   catalysed by: FAD7; FAD8
23. 1-18:2-2-18:3-monogalactosyldiacylglycerol + 2 a reduced ferredoxin [iron-sulfur] cluster + 2 H+ + O2 => 2 H2O + 2 an oxidized ferredoxin [iron-sulfur] cluster + 1-18:3-2-18:3-monogalactosyldiacylglycerol
   catalysed by: FAD8; FAD7
24. O2 + 2 a reduced ferredoxin [iron-sulfur] cluster + 2 H+ + 1-18:1-2-16:0-digalactosyldiacylglycerol => 1-18:2-2-16:0-digalactosyldiacylglycerol + 2 H2O + 2 an oxidized ferredoxin [iron-sulfur] cluster
   catalysed by: FAD6
25. A(H2) + O2 + 1-18:2-2-16:0-digalactosyldiacylglycerol => 1-18:3-2-16:0-digalactosyldiacylglycerol + 2 H2O + A
   catalysed by: FAD8; FAD7
26. O2 + 2 H+ + 2 a reduced ferredoxin [iron-sulfur] cluster + 1-18:2-2-18:2-digalactosyldiacylglycerol => 2 H2O + 2 an oxidized ferredoxin [iron-sulfur] cluster + 1-18:2-2-18:3-digalactosyldiacylglycerol
   catalysed by: FAD7; FAD8
27. 2 a reduced ferredoxin [iron-sulfur] cluster + O2 + 1-18:2-2-18:3-digalactosyldiacylglycerol + 2 H+ => 2 H2O + 1-18:3-2-18:3-digalactosyldiacylglycerol + 2 an oxidized ferredoxin [iron-sulfur] cluster
   catalysed by: FAD7; FAD8
28. O2 + 1-16:0-2-18:2-digalactosyldiacylglycerol + 2 a reduced ferredoxin [iron-sulfur] cluster + 2 H+ => 2 an oxidized ferredoxin [iron-sulfur] cluster + 2 H2O + 1-16:0-2-18:3-digalactosyldiacylglycerol
   catalysed by: FAD7; FAD8
